Pathway figure: Proposed mechanism of cordycepin-induced apoptosis and cell cycle arrest in NB-4 and U937 cells
Paper: Cordycepin induces cell cycle arrest and apoptosis by inducing DNA damage and up-regulation of p53 in Leukemia cells. Yuanhong Liao, et al. Cell Cycle. 2015;14(5):761-771. PMC4615139, F6
Automatic matches of the figure's words to Homo sapiens gene names (unchecked): CDC25A, XIAP, CDK2, CCNA2

Caption: Schematic representation of proposed mechanism of cordycepin-induced apoptosis and cell cycle arrest in NB-4 and U937 cells. In response to cordycepin induced DNA damage, Chk2 is phosphorylated independent of ATM/ATR. The activated Chk2 can then induce ubiquitin-mediated degradation of Cdc25A by phosphorylating Cdc25A on S124. The degradation of Cdc25A leads to the accumulation of CDK2 in its inactive form, and results in the inhibition of DNA synthesis. Cordycepin increases the levels of p53 which repress the expression of cyclin A2, cyclin E, and CDK2, which then cause S-phase arrest. Cordycepin leads to activation of caspase-8 and caspase-9, which then cleave executioner caspase-3. Once activated, caspase-3 cleaves its substrates, such as PARP, and triggers cell apoptosis. The increased levels of p53 can also induce the release of cytochrome c from mitochondria to cytosol promoting the activation of caspase-9. In addition, the expression of anti-apoptotic protein XIAP was inhibited by the upregulation of p53 in NB-4 cells, while the levels of XIAP were not affected in U937 cells. Cordycepin also inhibits the phosphorylation of ERK1/2, and blocks the activation of MAPK pathway. The blockage of MAPK signaling therefore sensitizes cordycepin-induced cell apoptosis.
